Pathway figure: Association of Baseline Urinary Metabolic Biomarkers with ADPKD Severity in TAME-PKD Clinical Trial Participants
Paper: Association of Baseline Urinary Metabolic Biomarkers with ADPKD Severity in TAME-PKD Clinical Trial Participants. Kenneth R. Hallows, et al. Kidney360. 2021 May 27;2(5):795-808. PMC8312696, F1

Caption: Schematic diagram illustrating the glycolytic pathway and the TCA-cycle mitochondrial oxidative metabolic pathway, highlighting the key urinary analytes measured in the TAME-PKD study. Glycolytic enzymes are shown in red. Metabolites are shown in yellow. Other analytes are shown in green. DHAP, dihydroxyacetone phosphate; fructose-1,6-biP, fructose-1,6-bisphosphate; fructose-6P, fructose-6-phosphate; GA3P, glyceraldehyde-3-phosphate; glucose-6P, glucose-6-phosphate; GLUT, glucose transporter; α-KG, α-ketoglutarate; LDHA, lactate dehydrogenase A; MCT, monocarboxylate transporter; MPC, mitochondrial pyruvate carrier; NADH/H+, oxidized and reduced forms of NAD; OAA, oxaloacetate; PDH, pyruvate dehydrogenase; PDK1, pyruvate dehydrogenase kinase 1; PEP, phosphoenolpyruvate; 3PG, 3-phosphoglycerate; PKM2, pyruvate kinase M2.
